MNXR118559: reaction in the MetaNetX namespace

Reaction: 5-hydroxy-CMP (MNXM114601) + diphosphate (MNXM11) + 5 H(+) (MNXM1) = 5-hydroxy-CTP (MNXM38144) + H2O (WATER)
Mass and charge balanced.
EC numbers: 3.6.1

The same reaction in each source database:
- MetaCyc RXN-14188: 5-hydroxy-CTP + H2O => 5-hydroxy-CMP + diphosphate + H+
- ModelSEED rxn43334: H2O + 5-hydroxy-CTP = PPi + 2 H+ + 5-hydroxy-CMP
